MNXR155379: Exit of cerivastatin-M23 into hepatic vein

Reaction: Cerivastatin-M23 (MNXM744668) [side 1] = Cerivastatin-M23 (MNXM744668) [side 2]
Mass and charge balanced. Transport between compartments.

The same reaction in each source database:
- BiGG CRVSM23tev (Exit of cerivastatin-M23 into hepatic vein): Cerivastatin-M23 [extracellular] = Cerivastatin-M23 [cytosol]
- BiGG EX_crvsm23_e (Exchange reaction for cerivastatin-M23 in hepatic vein): Cerivastatin-M23 [model boundary] = Cerivastatin-M23 [extracellular]
